L-selenocystathionine zwitterion
Type: small molecule
Organism: Homo sapiens
Identifier: CHEBI:62226

Curated causal relations that act on it:
- CTH (Cystathionine gamma-lyase) down-regulates the quantity of L-selenocystathionine zwitterion (small molecule) by chemical modification.
  Evidence (PMID 19961860; Homo sapiens, kidney, liver, vascular cell): the role of CSE in this reaction pathway is to convert l-cystathionine into l-cysteine whilst generating α-ketobutyrate and ammonia (Fig. 1). The reaction proceeds via an α,γ-elimination mechanism where the C–γ–S bond of l-cystathionine is specifically cleaved to yield l-cysteine.12 Defects in this metabolic pathway are associated with cystathioninuria, l-cysteine deficiency and subsequent impairment of glutathione metabolism, as well as higher plasma homocysteine concentrations.13, 14, 15, 16, 17 Besides its role in the conversion of l-cystathionine into l-cysteine, studies have also shown that CSE can utilize l-cysteine as a substrate for producing H2S via an α,β-elimination reaction (Fig. 1).18, 19, 20 However, to date, no reports have clearly demonstrated the residues that affect CSE-mediated H2S production.